# SoxR (soxR, PA2273); also called soxR

Organism: Pseudomonas aeruginosa PAO1
Location: Cytoplasmic
General function: response to oxidative stress, regulation of transcription, DNA-templated
Specific function: 2 iron, 2 sulfur cluster binding, DNA binding

## Gene Ontology
Function: 2 iron, 2 sulfur cluster binding; DNA binding
Process: response to oxidative stress; regulation of transcription, DNA-templated